Relations of Homo sapiens 5'-Hydroxycotinine in HumanCyc, through Pathway Commons
These relations were computed from reaction records, so a cited paper may support only one of the underlying steps.

5'-Hydroxycotinine is produced from (-)-cotinine [PMID 10409404].
5'-Hydroxycotinine is used to produce Oxoamide [PMID 10409404, 15734728].